Amino sugar and nucleotide sugar metabolism; rn01100 Metabolic pathways in Acinetobacter baumannii ATCC 19606 = CIP 70.34 = JCM 6841
Subsystem of Curated model of A. baumannii ATCC 19606 (BioModels MODEL2406250008), a genome-scale metabolic model of Acinetobacter baumannii ATCC 19606 = CIP 70.34 = JCM 6841. It holds 3 reactions and 4 genes.

1. UDP-N-acetyl-D-glucosamine 4-epimerase, EC 5.1.3.2, 5.1.3.7
   UDP-N-acetyl-alpha-D-glucosamine <=> UDP-N-acetyl-D-galactosamine  (cytoplasm)
   Genes: PROKKA_02837

2. UDP-N-acetyl-D-glucosamine 2-epimerase, EC 5.1.3.14
   UDP-N-acetyl-alpha-D-glucosamine <=> UDP-N-acetyl-D-mannosamine  (cytoplasm)
   Genes: PROKKA_02080

3. D-Glucosamine 1-phosphate 1,6-phosphomutase, EC 5.4.2.10
   D-Glucosamine 6-phosphate <=> alpha-D-Glucosamine 1-phosphate  (cytoplasm)
   Genes: PROKKA_01219 or PROKKA_01087